Acetyl-CoA biosynthesis in Finegoldia magna (strain ATCC 29328 / DSM 20472 / WAL 2508) (Peptostreptococcus magnus)

Class: Metabolic intermediate biosynthesis

Sub-pathway: acetyl-CoA from acetate
Step 1 of 2: Acetate kinase, gene ackA (FMG_0852), UniProt B0S1N0, EC 2.7.2.1
  acetate + ATP = acetyl phosphate + ADP [RHEA:11352]
  Cofactors: Mg(2+), Mn(2+)
  Location: Cytoplasm
  Function: Catalyzes the formation of acetyl phosphate from acetate and ATP. Can also catalyze the reverse reaction.
  Evidence for the pathway: by sequence model
